3-methoxyflavone
Homo sapiens, Comparative Toxicogenomics Database, MeSH C000590233

Effects on cell and tissue processes:
- 3-methoxyflavone inhibits the reaction [IGF1 protein promotes the reaction [Estradiol results in increased cell population proliferation]], in MCF-7 Cells (PMID 17458902)
